MNXR199541: reaction in the MetaNetX namespace

Reaction: N-(1-deoxy-D-fructos-1-yl)-L-glutamine + O2 = 4-carbamoyl-2-[(E)-[(3S,4R,5R)-3,4,5,6-tetrahydroxy-2-oxohexylidene]amino]butanoate + H(+) + H2O2
Mass and charge balanced.
Compounds:
- N-(1-deoxy-D-fructos-1-yl)-L-glutamine (MNXM1559592; metacycM:CPD-25248), C11H20N2O8, charge 0, SMILES NC(=O)CC[C@H]([NH2+]CC(=O)[C@@H](O)[C@H](O)[C@H](O)CO)C(=O)[O-]
- O2 (MNXM735438; chebi:15379), O2, charge 0, SMILES O=O
- 4-carbamoyl-2-[(E)-[(3S,4R,5R)-3,4,5,6-tetrahydroxy-2-oxohexylidene]amino]butanoate (MNXM1559593; metacycM:CPD-25249), C11H17N2O8, charge -1, SMILES NC(=O)CCC(/N=C/C(=O)[C@@H](O)[C@H](O)[C@H](O)CO)C(=O)[O-]
- H(+) (MNXM1; mnx:PROTON), H, charge 1, SMILES [H+]
- H2O2 (MNXM732620; chebi:16240), H2O2, charge 0, SMILES [H]OO[H]

The same reaction in each source database:
- MetaCyc RXN-22791: N-(1-deoxy-D-fructos-1-yl)-L-glutamine + dioxygen => 4-carbamoyl-2-[(E)-[(3S,4R,5R)-3,4,5,6-tetrahydroxy-2-oxohexylidene]amino]butanoate + hydrogen peroxide + H+
